A KEGG ortholog group

## Functional classification
  KEGG Orthology (KO) > Brite Hierarchies > Protein families: signaling and cellular processes > Prokaryotic defense system
  Prokaryotic defense system > Toxin-antitoxin system (TA system) > Type II TA system > ParE-ParD

Name of this ortholog: toxin ParE1/3/4
KEGG ortholog K19092
Symbol: parE1_3_4

## Genes in model organisms
  Mycobacterium tuberculosis H37Rv: parE1

## Cross-references
  COG: COG3668

## References
  Fiebig A et al. Interaction specificity, toxicity and regulation of a paralogous set of ParE/RelE-family toxin-antitoxin systems. Mol Microbiol 77:236-51 (2010) doi:10.1111/j.1365-2958.2010.07207.x
